# Triosephosphate isomerase (gene TPIA, UniProt Q6G029, HMDBP13084); also called TIM, TPI, Triose-phosphate isomerase

Organism: Bartonella quintana str. Toulouse
EC: 5.3.1.1
Specific function: Involved in the gluconeogenesis. Catalyzes stereospecifically the conversion of dihydroxyacetone phosphate (DHAP) to D-glyceraldehyde-3-phosphate (G3P).
Domains: TIM (PF00121)

## Reactions
Glyceraldehyde 3-phosphate = Dihydroxyacetone phosphate (experimental data; R01015)

## Pathways
Biosynthesis of amino acids (map01230); Biosynthesis of secondary metabolites (map01110); Carbon metabolism (map01200); Fructose and mannose metabolism (map00051); gluconeogenesis; glycolysis; Glycolysis / Gluconeogenesis (map00010); Inositol phosphate metabolism (map00562); Microbial metabolism in diverse environments (map01120)

## Gene Ontology
Biological process: glycolysis; gluconeogenesis
Cellular component: cytoplasm
Molecular function: triose-phosphate isomerase activity

## References
PMID 15210978